famophos
Bos taurus, Comparative Toxicogenomics Database, MeSH C004992

Famophos results in decreased activity of protein:
- ACHE (PMID 7284948)

Effects on cell and tissue processes:
- famophos results in decreased cholinesterase activity, in Blood (PMID 94259)
